Pathway figure: NRF2 and Mitochondrial Function in Cancer and Cancer Stem Cells
Paper: NRF2 and Mitochondrial Function in Cancer and Cancer Stem Cells. Emiliano Panieri, et al. Cells. 2022 Aug;11(15):2401. PMC9367715, F2
Text mining of the figure suggests these Homo sapiens genes: KEAP1, CUL3, RBX1, PALB2, DPP3

Caption: Non-canonical pathway of NRF2 degradation. In the absence of specific interaction partners, NRF2 ubiquitination occurs through the CUL3 ubiquitin E3 ligase complex, which promotes its proteasomal degradation. In the presence of KEAP1 binding proteins that antagonize NRF2 binding, or in the presence of NRF2 interactors that compete for KEAP1 binding, NRF2 escapes from degradation, enters into the nucleus, forms heterodimers with members of the small Maf proteins, and activates the transcription of many cytoprotective genes.
